Caption: A proposed pathway for 10:0-rich TAG assembly in transgenic camelina seeds coexpressing CvLPAT2 and CpuDGAT1. Acyl-CoA species of 10:0 and 18:1 are sequentially esterified to glycerol-3-P (G3P) at sn-1 and sn-2 positions by GPAT and LPAT, forming LPA and PA. The release of P from PA by phosphatidic acid phosphatase forms DAG. The subsequent acylation of DAG at sn-3 catalyzed by DGAT forms TAG. DAG can be converted to PC via the action of DAG/CPT and/or PDCT. DAG molecules containing 10:0 at the sn-2 position arise from the specialized activity of the Cuphea LPAT CvLPAT2. DAGs containing 10:0 at the sn-2 position are selectively used for acylation with 10:0-CoA at the sn-3 position by activity of the specialized Cuphea diacylglycerol acyltransferase CpuDGAT1 to form TAG species enriched in 10:0. DAG molecules containing 10:0 appear to be poor substrates for PC synthesis, or 10:0 is rapidly removed from PC formed from 10:0-DAG species. As such, 10:0 accumulation in TAG appears to proceed primarily by the Kennedy pathway rather than through PC via activity of enzymes including PDCT and phospholipid/diacylglycerol acyltransferase, which catalyzes the transfer of fatty acids at the sn-2 position of PC to the sn-3 position of DAG producing TAG and lysophosphatidylcholine. The PC route of fatty acid flux for TAG synthesis involves primarily flux of 18:1 for desaturation to 18:2 and 18:3. LPC, lysophosphatidylcholine; PAP, phosphatidic acid phosphatase; PDAT, phospholipid/diacylglycerol acyltransferase.
Paper: A Specialized Diacylglycerol Acyltransferase Contributes to the Extreme Medium-Chain Fatty Acid Content of Cuphea Seed Oil. Umidjon Iskandarov, et al. Plant Physiol. 2017 May;174(1):97-109. PMC5411140, Figure 10
Pathway figure: A proposed pathway for 10:0-rich TAG assembly in transgenic camelina seeds coexpressing CvLPAT2 and CpuDGAT1
